# hsa-miR-6838-3p

Organism: Mus musculus
Source: miRTarBase
Content: experimentally tested microRNA to target interactions; genes are those of the organism named

Weak evidence from HITS-CLIP聽, PMID 24038734 (2):
Ablim1, Tmem127
